Curated chemical-gene interactions, Comparative Toxicogenomics Database
Organism: Homo sapiens

The compound results in increased expression of mRNA:
- A1BG, ABAT, ABCG4, ABLIM3, ACE2, ADAM11, ADAM19, ADAMTS19, ADAMTS6, ADAMTS8, ADAMTSL4, ADAP2, ADGRA2, ADGRB1, ADM2, ADRA2B, ADRB2, AFAP1L1, AFAP1L2, AGAP2, AHNAK2, AIF1L, ALDH1A3, ALKAL2, ALOX5, AMHR2, ANGPTL8, ANKDD1A, ANKRD2, ANKRD34B, ANKRD55, ANXA10, ANXA3, ANXA6, ANXA8L1, AOX1, AP1S1, APOE, ARC, ARHGAP22, ARHGDIG, ARHGEF16, ARHGEF4, ARID5A, ARSI, ASB12, ASB2, ASMTL, ASNS, ASPHD2, ASS1, ATCAY, ATF3, ATP1A3, ATP1B2, ATP4A, ATP8B3, BAIAP3, BARX1, BATF2, BATF3, BCL11A, BCL2A1, BCL2L10, BEGAIN, BEND4, BEX2, BEX4, BHLHE41, BIK, BIRC3, BMP7, BST2, BTBD17, BTN2A1, C11orf96, C1QL4, C22orf42, C2CD4C, C3orf52, C6orf58, CA13, CA4, CACNA1G, CACNG7, CADM3, CADM4, CALB2, CALHM3, CAMK2N2, CAMKV, CAMTA1, CAPG, CATSPERZ, CBFA2T3, CCDC160, CCDC3, CCK, CCKBR, CCL2, CCL20, CCL26, CCL3, CCL5, CCL7, CCM2L, CCN3, CCND2, CD274, CD40, CD52, CD70, CD79B, CD82, CD83, CD8A, CDCP1, CDH15, CDIP1, CDKN1C, CDR2L, CDYL2, CELF4, CEND1, CERS1, CFAP92, CFLAR-AS1, CGA, CGN, CGNL1, CHAC1, CHD5, CHI3L1, CHP2, CHRNA3, CHST1, CHST2, CHST6, CIB2, CIMIP2B, CITED4, CKB, CKMT1A, CLC, CLDN22, CLDN3, CLDN4, CLPSL2, CMTM5, CNN1 (PMID 26079696)
- COL13A1, COL16A1, COL1A1, COL9A2, CORO1A, COTL1, COXFA4L3, CPA4, CRABP1, CRACR2A, CREB3L3, CREB5, CREG2, CRHR1, CRIP3, CRISP2, CRLF1, CRMP1, CRYBG1, CRYBG2, CRYM, CSAG2, CSAG4, CSF1R, CSF2RA, CSF3, CSGALNACT2, CSRNP1, CSRP1, CSRP2, CSTA, CT45A1, CT45A5, CTSH, CXCL1, CXCL2, CXCL3, CXCL8, CXCR4, CYB561, CYB5R2, CYP26A1, CYP2J2, CYP4F2, CYP4F22, CYRIA, CYTH4, DAB1, DACT3, DAW1, DBNDD2, DCLK1, DEFB131A, DENND2C, DHRS2, DHX58, DIPK1B, DIRAS1, DKK3, DLGAP3, DLK1, DLL1, DLX6, DMKN, DMRTA2, DNAAF3, DNAH12, DNM3, DPYSL5, DRC1, DRC12, DTX1, DUSP26, DUSP6, DUSP9, DYDC2, EBI3, EDN2, EEF1A2, EFEMP1, EFHD1, EFNB2, EGR1, EGR2, EGR4, ELMOD1, ELOVL3, ELOVL4, EMILIN2, ENHO, ENPP4, ENTPD1, ENTREP2, EPHA10, EPHA2, EREG, ESAM, ESX1, ETNK2, EXPH5, F12, F2RL1, FA2H, FABP6, FAM133A, FAM184A, FAM25A, FAM27C, FAM27E5, FAM43A, FAM43B, FAM81A, FAM90A1, FBLN2, FBLN5, FBXL16, FBXO41, FERMT1, FES, FEZ1, FGD3, FGF18, FGFBP1, FHL2, FKBP11, FLCN, FLNA, FLT4, FOLR1, FOXN4, FOXQ1, FPR1, FRG2, FRG2B, FRMD5, FRMD8, FSCN1, FSD1, FUOM, FXYD7, FYN, GABBR2, GAD1, GADD45A, GADD45G, GAGE7, GAL, GALNT16, GALNT18, GALNT6 (PMID 26079696)
- GALNT9, GATM, GBX2, GCGR, GCOM1, GDF15, GDPD1, GEM, GFI1, GFRA1, GJA3, GJB2, GKN1, GKN2, GMPR, GNAO1, GNAZ, GNG2, GNRH2, GOLGA7B, GPC2, GPR143, GPR160, GPR162, GPR20, GPR65, GRAMD1C, GRHL1, GRHL3, GRM4, GSC, GSTM3, GUCY1B1, HAGLR, HAPLN3, HBA2, HBEGF, HBQ1, HCN4, HERC5, HES2, HK2, HLA-B, HLA-DOA, HLA-DPA1, HLA-DPB1, HLA-F, HMGA2, HMGN5, HMSD, HMX1, HOMER2, HOXD1, HOXD10, HPCAL4, HPGDS, HPN-AS1, HPSE, HRK, HSPA6, HSPB8, ICA1, ICAM1, ICMT-DT, IFI27, IFI30, IFI44, IFIT1, IGDCC3, IGDCC4, IGF2, IGFL2, IGFL4, IGSF1, IL10RA, IL11, IL33R, IL24, IL32, IL33, IL4I1, IL6, IL7R, IL9R, INA, INF2, INSL3, IRAK2, IRF8, IRX4, ISG15, ITGA4, ITGA7, ITGAX, ITM2A, JAKMIP1, JPH3, JPH4, KCNC3, KCNF1, KCNG1, KCNG3, KCNH2, KCNIP3, KCNMA1, KCNMB4, KCNN1, KCNN4, KCNQ1, KCNS3, KCTD12, KHDRBS3, KIF19, KIF5C, KIRREL2, KLC3, KLHDC8A, KLK1, KLK7, KLK8, KLRG2, KREMEN2, KRT15, KRT19, KRT19P2, KRT222, KRT23, KRT34, KRT77, KRT80, KRTAP1-5, KRTAP20-3, KRTDAP, L1CAM, LAMA1, LAMC2, LAMP3, LAT2, LAYN, LBH, LCE3D, LCE3E, LCN15, LDLRAD4, LETM2, LFNG, LHFPL6, LHX2, LHX6, LHX9 (PMID 26079696)
- LIMS2, LINC00520, LINC00839, LINC00937, LINC01096, LINC01344, LINC02874, LINGO1, LMF1, LMO2, LMX1A, LRRC10B, LRRC25, LRRC3, LRRC32, LRRC38, LRRC4B, LUM, LY6K, LYPD1, LZTS1, MAFB, MAFF, MAGEE2, MAGEH1, MAL, MAP6D1, MAPK11, MAPT, MARCHF4, MAST1, MATN4, MCAM, MCTP1, MEG3, MEGF11, METRNL, MFSD2A, MGA, MGARP, MGAT3, MICB, MIEF1, MIR1181, MIR1228, MIR130B, MIR193A, MIR210, MIR28, MIR3195, MIR342, MIR494, MIR574, MIR9-1HG, MMP1, MMP10, MMP15, MMP2, MOB3B, MORN5, MOXD1, MRO, MS4A15, MST1R, MSX2P1, MT1B, MT1E, MT1F, MT1H, MT1L, MT1X, MX1, MYEOV, MYOT, MYOZ1, MYRFL, MYT1, NAP1L3, NAT16, ASPNAT, NAV3, NCR2, NEFL, NEFM, NEURL3, NEUROD2, NEXMIF, NFASC, NFKB2, NFKBIE, NGEF, NGFR, NHS, NIBAN1, NID1, NID2, NIM1K, NIPAL4, NKD1, NKD2, NKX2-1, NLRP3, NMNAT2, NMUR1, NOS2, NOVA2, NPAS1, NPHS1, NPL, NPM3, NPPC, NPTX1, NRGN, NRIP3, NRXN2, NSG1, NTN1, NXPH3, NXPH4, OAS1, OAS2, OASL, OBSL1, OCA2, ODC1, OGDHL, OLA1, OLR1, OR2A1, OR2V2, OR4S1, OR8A1, OSBPL6, OTULINL, OVOL2, OXCT1, P2RY1, P2RY2, PADI2, PADI3, PAGE1, PALM3, PARP10, PARP8, PATE4, PAX1, PCDH1, PCDHA1, PCDHA3, PDE2A (PMID 26079696)
- PDE4DIP, PDE5A, PDGFRA, PDLIM7, PDRG1, PDZD4, PGF, PHLDA2, PI3, PIANP, PID1, PINX1, PKD1L1-AS1, PLA2G4C, PLA2G7, PLAAT1, PLAC1, PLAG1, PLAT, PLAUR, PLEK2, PLEKHB1, PMAIP1, PMEPA1, PNLIPRP2, PODXL, PODXL2, PPDPFL, PPIF, PPM1D, PPM1J, PPP1R14A, PPP1R15A, PPP2R2B, PPP4R4, PRAMEF1, PRDM13, PRDM16, PRDM8, PRKAA1, PRKAR2B, PRPH, PRRT4, PRRX2, PRSS30P, PRSS56, PRSS57, PTGDS, PTGIR, PTPRR, PTX3, PXN, QPCT, RAB11FIP4, RAB26, RAB33A, RAB3B, RAB7B, RAC2, RAC3, RADX, RASAL1, RASD1, RASD2, RASGEF1A, RASGRF2, RASGRP1, RASGRP2, RASSF10, RASSF2, RBP1, RBP7, RBPMS2, RCN3, RCOR2, REEP1, REEP2, RELB, RET, RFPL4A, RGS16, RGS2, RGS22, RGS9, RHCG, RIIAD1, RIMS3, RIMS4, RIN1, RIPPLY3, RNASE1, RNF182, RNF212, ROR2, RPRM, RPRML, RPS6KA2, RRAGD, RTN2, RTN4RL1, S100A2, S100A8, S100A9, SAA1, SAA2, SAMD12, SBK1, SCAMP5, SCGB1D2, SCN4B, SCN5A, SDC3, SELENOW, SEMA6B, SEPTIN3, SEPTIN4, SERPINB8, SERPINE2, SERTAD1, SFMBT2, SGPP2, SH2D3C, SH2D4B, SH2D5, SHISAL1, SHISAL2B, SIGLEC15, SIX2, SIX3, SKAP1, SLAMF7, SLC13A5, SLC14A1, SLC16A6, SLC1A2, SLC24A2, SLC24A4, SLC2A6, SLC30A3, SLC32A1, SLC38A4, SLC43A3, SLC66A1LP, SLC6A10P, SLC6A15, SLC6A8, SLC7A10, SLC8A1, SLC8A2, SLCO4A1 (PMID 26079696)
- SLITRK4, SLN, SMIM10L2B, SNCA, SOCS1, SOD2, SORBS1, SORD, SORL1, SOWAHC, SOX8, SP5, SPANXB1, SPANXN5, SPHKAP, SPINK2, SRPX, SRRM3, SSTR2, ST6GALNAC3, STAC2, STMN3, STON1, STXBP6, STYK1, SUCNR1, SULF2, SUSD3, SYN2, SYPL2, SYT12, SYT3, SYT7, SYT9, SYTL1, TBR1, TBX21, TBX3, TBXA2R, TCAM1P, TCF7, TCHH, TEKTIP1, TENT5B, TENT5C, TEX19, THEMIS2, THY1, TIAM1, TIPARP, TLR2, TLX2, TMC6, TMCC3, TMEM108, TMEM121B, TMEM130, TMEM151A, TMEM158, TMEM171, TMEM229B, TMEM255A, TMEM270, TMEM38A, TMEM52, TMEM54, TMEM63C, TMEM74, TMEM98, TMPRSS7, TMSB15A, TMSB15B, TMTC1, TNF, TNFAIP3, TNFAIP6, TNFRSF12A, TNFRSF9, TNFSF9, TNNI3, TNNT1, TNS4, TOX2, TP73, TPM1, TPPP2, TRABD2A, TRIL, TRIM36, TRO, TRPM6, TSPAN12, TSPAN18, TSPAN33, TTC9B, TUBA4A, TUBAL3, TUBB2B, UCA1, ULBP1, ULBP2, UNC5B, USH1G, USP17L7, VAV1, VCX2, VDR, VESTAR, VGF, VGLL2, VPREB3, VSTM1, VSTM2L, VWA5B2, WASHC2C, WFDC11, WNT11, WSCD1, XDH, YBX2, ZBED2, ZC3HAV1L, ZCCHC18, ZDHHC22, ZDHHC8, ZNF197, ZNF296, ZNF316, ZNF365, ZNF521, ZNF542P, ZNF544, ZNF582-DT, ZNF717, ZNF808, ZNF816, ZNF880, ZPBP (PMID 26079696)
- ADGRE2, CEMIP, CYP1A1, DHRS9, KIF1A, SBSN (PMID 25014914)

The compound results in decreased expression of mRNA:
- AOC1, ACMSD, ACP1, ACVR2B-AS1, ADAMTS10, ADH6, AGER, AGFG2, AGO4, AGTR1, AIFM3, AKR1C4, ALB, ALDH3B1, ALDH6A1, ALDH7A1, ALDOAP2, ANAPC1, ANKRD11, ANKRD17, ANKRD26, ANKRD42, ANKS1B, ANKS4B, ANO6, ANXA11, ANXA13, APOL4, APOL6, AQP3, ARHGAP11A, ARHGAP24, ARHGAP6, ARHGEF12, ARHGEF7, ARHGEF9, ARID5B, ARRB1, ARSD, ASB8, ATAT1, ATG10, ATG14, ATG16L2, ATM, ATP11AUN, ATP1A1-AS1, ATP6AP1L, ATP6V1B1, ATP8B5P, ATXN1, AVIL, BAAT, BBOF1, BBS9, BCAS1, BCL2, BCL9L, BRPF3, BTBD7, BTBD8, C1QTNF2, C1QTNF3, C1QTNF6, C1S, C22orf31, C2CD4D, C2orf15, C9orf152, CAGE1, CAMK2N1, CAMLG, CAMP, CAPRIN1, CAPS, CARF, CASC2, CBLB, CCDC121, CCDC13, CCDC149, CCDC17, CCDC171, CCDC34, CCNDBP1, CCNG2, CCNT2, CDADC1, CDH16, CDH19, CDK10, CDKN2C, CEACAM3, CEBPB-AS1, CELF3, CEP126, CEP44, CFAP410, CFAP418, CFAP44, CFAP69, CFI, CFLAR, CHI3L2, CHTF8, CIT, CLASP1, CLEC2D, CLOCK, CMBL, CNKSR3, CNOT4, CNTLN, CNTNAP3, CNTRL, COL4A3, COMMD6, CP, CPEB2, CPEB3, CPN1, CPSF2, CRAMP1, CRNDE, CROCCP3, CUTALP, CXCR5, CYLD, CYP4F24P, CYTIP, DAPK1, DAZAP1, DCAF1, DCAF8, DCDC1, DCLK2, DENND1B, DEPDC1, DHCR24, DIDO1, DLGAP1-AS3, DMAC1, DNAH5, DOCK9, DPH6, DPY19L2P2, DRAIC, DRC8, DSCAML1, DTWD2 (PMID 26079696)
- DYNLT2, DZIP1L, ECPAS, EFCAB11, EFCAB6, EIF1B-AS1, EMSY, ENAH, ENTPD5, EOGT, EPB41L4A-DT, EPHA7, EPM2A, EPM2AIP1, ERCC6L2, ERI2, ERICH4, ERLIN2, ERMAP, ERP27, EYS, F13B, F2, F5, F7, FAM106C, FAM13A, FAM149A, FAM209B, FAM215A, FAM217B, FAM223B, FAM227B, FAM66C, FANCD2, FANK1, FAT4, FAXC, FBXL17, FBXL19-AS1, FBXW10B, FBXW2, FER1L4, FGA, FGB, FGF7, FGG, FGL1, FIGN, FKTN, FMO5, FOXJ2, FRAT1, FRMD4A, FTO, GALNT4, GALNTL6, GARNL3, GATA3-AS1, GBA3, GBE1, GCKR, GLIPR1L2, GLYCTK, GNRHR2, GOLGB1, GORAB, GPATCH2L, GPLD1, GPR37, GPRIN3, GRAP, GRIK2, GSEC, GSTA5, GTF2IRD2, GTPBP2, GUCD1, GYS2, H1-10-AS1, H19, H1-9P, H2AC1, H2AC25, H2AC6, H2BC21, H2BC7, H4C7, H6PD, HABP2, HAO1, HAUS3, HBS1L, HEMK1, HERC2, HGSNAT, HILPDA, HIRA, HMBOX1, HMGB3, HMGB3P1, HMGB3P24, HMGB3P27, HMGB3P30, HNF1A-AS1, HNMT, HNRNPA2B1, HOXB2, HOXB3, HPR, HPX, HRCT1, HTR2B, ICA1L, ICE2, IFNE, IFT57, IFT70A, IGFBP3, IKZF4, IL26, IL36G, IL6R, ING3, INTS6, IQCH, ITCH, ITGB2, ITPR2, IVNS1ABP, JADE2, JPX, JRKL, KATNBL1, KCNE3, KCTD15, KDF1, KDM4C, KIAA0319, KIAA1328, KIAA1586, KICS2, KIF13A, KIF13B, KIF18B, KIR2DL4, KLF6, KLHL12, KLHL3, KLK5 (PMID 26079696)
- KLRC1, KLRC3, KMT5B, KNL1, KRIT1, KRTAP4-1, KRTCAP3, LEFTY1, LEPR, LHX8, LIAT1, TEDAR, LINC00324, LINC00347, LINC00470, LINC00472, LINC00515, LINC00525, LINC00526, LINC00602, LINC00606, LINC00689, LINC00886, LINC00938, LINC00999, LINC01000, LINC01091, LMCD1-AS1, LRCH1, LRRC37BP1, LRRC39, LRRK2, LSM11, LURAP1, LYSMD3, LZTFL1, MACF1, MADCAM1, MAGOHB, MALT1, MAML1, MAPK10, MAPK8, MBP, SAXO6, MED12, MED20, MICAL3, MIER1, MIR3667HG, MIR600HG, MIR924HG, MIR99AHG, MON2, MOV10, MSC, MSL1, MSMB, MTHFD2L, MTHFR, MTMR11, MTRF1, MTRR, MYH11, MYLK4, MYO18A, MYO1A, N4BP2L2-IT2, NAA16, NBEAP1, NCOA2, NEAT1, NEB, NECAB2, NEDD4L, NEK11, NEK8, NFIA, NHERF4, NIPSNAP3B, NOL4L, NPAP1, NR1D2, NR1H4, NR2F1-AS1, NRAD1, NRADDP, NRN1L, NSFP1, NUDT9P1, NXNL2, OPHN1, OPN3, OR4X1, OR51E1, OR7E156P, OSCP1, OTUD4, PABIR3, PACRGL, PAN3, PARGP1, PATJ, PAXIP1-DT, PBXIP1, PCDH9, PCM1, PDE10A, PDE3A, PDE4D, PDE7A, PDGFA-DT, PDIK1L, PDPK1, PDZK1, PER2, PER3, PEX2, PHC1, PHF7, PHTF2, PKD1L2, PKP1, PLA2G5, PLA2G6, PLCH1, PLIN1, PLXNC1, POF1B, POFUT4, POU2AF3, PPARA, PPP1R36, PPP1R3E, PRKACB, PRR15L, PRUNE1, PSMA3-AS1, PSPC1, PTCD2, PTCD3, PTGDR, PTPRCAP, PTPRK, PXMP4, QRSL1, RAB14, RANBP6, RAP1GAP, RAPGEFL1 (PMID 26079696)
- RARB, RASGEF1B, RASGRP3, RBAK, RBM15B, RBM23, RBMX, RECQL, RECQL5, RGS5, RHOXF1, RIBC1, RMND5A, RNASE4, RNF146, RNF169, RNF207, RNF32, RNF6, RPGR, RPP38-DT, RPS6KA3, RRAGB, RTP5, RUFY3, RXRB, SAMD15, SBF2-AS1, SC5D, SCARNA1, SCARNA23, SCP2, SCRN3, SEC62, SECISBP2, SENP6, SENP7, SEPSECS, SESTD1, SETBP1, SETD1B, SETMAR, SHISA3, SHPRH, SIGLEC6, SIRT5, SLAIN2, SLC19A4P, SLC22A3, SLC23A1, SLC24A1, SLC25A21, SLC29A4P1, SLC2A3, SLC30A5, SLC37A2, SLC5A11, SLC5A9, SLC9A1, SLCO1B1, SLIRP-OT1, SMC1A, SMC5, SMIM45, SMLR1, SMPX, SNAPC5, SNORD8, SORCS3, SOX12, SOX2-OT, SPACA6, SPATA17, SPATA4, SPDYE5, SPDYE8, SPEF1, SPEF2, SPIN4, SPON2, SPPL2B, SPTLC2, U2SURP, ST20-AS1, ST6GALNAC2, STAG3L4, STIM2, SUGT1P3, SULT1C2, SVEP1, SVOPL, TARDBP, TAS2R14, TAS2R30, TAS2R43, TBC1D3B, TC2N, TCAIM, TCEAL7, TCEANC, TCP10L, TCP11L2, TECRL, TEF, TET1, TET2, TF, TFEC, TFPI, TH, TIGD4, TIGD6, TINAG, TIRAP, TLCD4, TM4SF18, TMEM231, TMEM254, TMEM254-AS1, TMEM53, TMEM81, TMEM87A, TMLHE, TMPRSS3, TNFRSF19, TNRC18, TOLLIP, TOP6BL, TP53, TRAPPC6B, TRIM3, TTC28-AS1, TXNDC16, UBXN7, USP27X-DT, USP49, UTRN, UTY, UVSSA, VAMP4, VPS13D, VPS53, WDR31, WDR33, WDR72, WDR76, WHAMMP3, WNK2, XAGE3, XRRA1 (PMID 26079696)
- YPEL1, ZBTB26, ZC3H13, ZC3H6, ZCWPW2, ZFAT, ZFP62, ZFY, ZNF154, ZNF214, ZNF248, ZNF280D, ZNF3, ZNF367, ZNF37BP, ZNF414, ZNF479, ZNF487, ZNF507, ZNF514, ZNF519, ZNF532, ZNF652, ZNF66, ZNF676, ZNF706, ZNF713, ZNF76, ZNF827, ZNF865, ZNRF2P1, ZRANB1, ZSCAN16-AS1, ZSCAN20, ZSCAN25, ZSCAN31, ZSWIM5, ZXDC (PMID 26079696)
- B3GALT4, CA9, SLC39A5 (PMID 25014914)

The compound results in increased methylation of gene:
- ACOT9, AIRE, BMP10, CCNA1, CCNB1IP1, CD163L1, CEP85, CHD3, COX17, CSNK1A1P1, DNAAF2, GJA9-MYCBP, H2BC6, HSD17B11, JCHAIN, KCNF1, KIF7, LHFPL3, LRRC74A, MFN1, MIR128-1, MIR583, MRPS18A, MYT1, NCOR1P1, NFXL1, NMBR, NUF2, OR10Z1, PCDHA10, PCDHA9, PDE4A, PEX2, PHACTR1, PIK3C2A, PLPPR5, PRH1-PRR4, PRKACB, REG1A, RPA4, SLK, SNCA, SPINK4, STPG4, TDRKH, THUMPD3, TRIM27, TTTY5, UBXN4, UGT2B10, WDR75, ZFHX2, ZNF525 (PMID 30002397)

The compound analog affects the expression of mRNA:
- CSF2, CXCL8, IL6, TNF (PMID 20200221)

The compound results in increased secretion of protein:
- CXCL8, IL6 (PMID 26079696)

The compound results in decreased methylation of gene:
- C9orf57 (PMID 30002397)

Interactions in context:
- AKR1B1 protein affects the reduction of the compound (PMID 11306073)
- AKR1B1 protein results in increased reduction of the compound (PMID 9890881)

Effects on cell and tissue processes:
- the compound results in decreased cell growth, in A549 Cells (PMID 30002397)

Compound: pentanal (MeSH C046012)
